EIL3 regulon
Arabidopsis thaliana, AGRIS AtRegNet

Regulator gene: AT1G73730, ETHYLENE-INSENSITIVE3-like 3

Targets (2):
- IRX9 (AT2G37090), Nucleotide-diphospho-sugar transferases superfamily protein: direct, Taylor-Teeples et al. 2014, PMID 25533953
- AT4G28370, RING/U-box superfamily protein: direct, Taylor-Teeples et al. 2014, PMID 25533953
